Regulon: NagQ regulon
Organism: Rhizobium sp. NGR234
Source: RegPrecise 3
Regulator type: Transcription factor
Regulation mode: repressor
Size: 10 genes in 2 operons
Method: comparative genomics reconstruction; positions are relative to the first gene's start codon
Biological process: N-acetylglucosamine utilization
Effector: N-acetylglucosamine
Regulator family: GntR/Others
Regulator locus tag: NGR_c35320
Regulog: NagQ - Rhizobiales

Regulated operons:
Operon murQ-nagT-nagU-nagV-nagD-nagW
  Site: TGGTATTTTTTTGGCATT at -42 (score 6.3)
  murQ (NGR_c35300): N-acetylmuramic acid 6-phosphate etherase (EC 4.2.-.-)
  nagT (NGR_c35290): N-Acetyl-D-glucosamine ABC transport system, sugar-binding protein
  nagU (NGR_c35280): N-Acetyl-D-glucosamine ABC transport system, permease protein 1
  nagV (NGR_c35270): N-Acetyl-D-glucosamine ABC transport system, permease protein 2
  nagD (NGR_c35260): Hypothetical oxidoreductase related to N-acetylglucosamine utilization
  nagW (NGR_c35250): N-Acetyl-D-glucosamine ABC transport system ATP-binding protein
Operon nagK-nagQ-nagB2-nagA
  Site: AATGCCAAAAAAATACCA at -172 (score -1.5)
  nagK (NGR_c35310): N-acetylglucosamine kinase of eukaryotic type (EC 2.7.1.59)
  nagQ (NGR_c35320): Transcriptional regulator of N-Acetylglucosamine utilization, GntR family
  nagB2 (NGR_c35330): Glucosamine-6-phosphate deaminase [isomerizing], alternative (EC 3.5.99.6)
  nagA (NGR_c35340): N-acetylglucosamine-6-phosphate deacetylase (EC 3.5.1.25)
